One subsystem of sintGEM, a genome-scale metabolic model of Sungouiella intermedia: 14 reactions and 10 genes.

1. alcohol dehydrogenase (glycerol, NADP), EC 1.1.1.-, 1.1.1.21
   D-glyceraldehyde + H+ + NADPH -> glycerol + NADP(+)  (cytoplasm)
   Genes: YOR120W or xyl1 or YHR104W or xyl1_2 or YOR120W or YOR120W
   Evidence: PMID 12210903

2. aldehyde dehydrogenase (2-methylbutanol, NADP), EC 1.1.1.-, 1.1.1.2
   2-methylbutanal + H+ + NADPH -> 2-methylbutanol + NADP(+)  (cytoplasm)
   Genes: YOR120W or YCR105W or YCR105W or YOR120W or YOR120W
   Evidence: PMID 12210903, 12423374

3. aldehyde dehydrogenase (2-phenylethanol, NADP), EC 1.1.1.2
   H+ + NADPH + phenylacetaldehyde -> 2-phenylethanol + NADP(+)  (cytoplasm)
   Genes: YCR105W or YCR105W
   Evidence: PMID 11742541, 12423374

4. aldehyde dehydrogenase (isoamyl alcohol, NADP), EC 1.1.1.2
   3-methylbutanal + H+ + NADPH -> isoamylol + NADP(+)  (cytoplasm)
   Genes: YCR105W or YCR105W
   Evidence: PMID 11742541, 12423374

5. aldehyde dehydrogenase (isobutyl alcohol, NADP), EC 1.1.1.2
   H+ + isobutyraldehyde + NADPH -> isobutanol + NADP(+)  (cytoplasm)
   Genes: YCR105W or YCR105W
   Evidence: PMID 11742541, 12423374

6. arabinose reductase, EC 1.1.1.-, 1.1.1.21
   H+ + L-arabinose + NADPH -> L-arabinitol + NADP(+)  (cytoplasm)
   Genes: xyl1 or YHR104W or xyl1_2

7. D-sorbitol dehydrogenase (D-fructose producing), EC 1.1.1.14
   D-glucitol + NAD -> D-fructose + H+ + NADH  (cytoplasm)
   Genes: YJR159W

8. L-lactaldehyde:NADP+ 1-oxidoreductase, EC 1.1.1.-, 1.1.1.21, 1.1.1.265, 1.1.1.283
   H+ + methylglyoxal + NADPH -> (S)-lactaldehyde + NADP(+)  (cytoplasm)
   Genes: xyl1 or YHR104W or YGL039W or xyl1_2 or YGL039W
   Evidence: PMID 12722185

9. L-sorbitol dehydrogenase (L-sorbose-producing), EC 1.1.1.14
   L-glucitol + NAD -> H+ + L-sorbose + NADH  (cytoplasm)
   Genes: YJR159W

10. ribulose 5-phosphate 3-epimerase, EC 5.1.3.1
   D-ribulose 5-phosphate <-> D-xylulose 5-phosphate  (cytoplasm)
   Genes: YJL121C
   Evidence: PMID 9032985

11. UTP-glucose-1-phosphate uridylyltransferase, EC 2.7.7.9
   D-glucose 1-phosphate + H+ + UTP <-> diphosphate + UDP-D-glucose  (cytoplasm)
   Genes: YKL035W
   Evidence: PMID 7588797

12. xylose reductase, EC 1.1.1.-, 1.1.1.21
   D-xylose + H+ + NADPH -> NADP(+) + xylitol  (cytoplasm)
   Genes: xyl1 or YHR104W or xyl1_2

13. xylitol dehydrogenase (D-xyulose-forming), EC 1.1.1.9
   NAD + xylitol -> D-xylulose + H+ + NADH  (cytoplasm)
   Genes: YJR159W

14. xylulokinase, EC 2.7.1.17
   ATP + D-xylulose -> ADP + D-xylulose 5-phosphate + H+  (cytoplasm)
   Genes: YGR194C

Genes: YOR120W, xyl1, YHR104W, xyl1_2, YCR105W, YJR159W, YGL039W, YJL121C, YKL035W, YGR194C

Subsystem: Pentose and glucuronate interconversions